dimyristoyl phosphatidate (cpd26150) in ModelSEED biochemistry

formula C31H59O8P, charge -2, mass 592.0; SMILES CCCCCCCCCCCCCC(=O)OC[C@H](COP(=O)([O-])[O-])OC(=O)CCCCCCCCCCCCC; InChIKey OZSITQMWYBNPMW-GDLZYMKVSA-L

Synonyms: (2R)-2,3-bis(tetradecanoyloxy)propyl phosphate; 1,2-dimyristoyl-sn-glycerol 3-phosphate; 1,2-dimyristoyl-sn-glycerol-3-phosphate(2-); 1,2-ditetradecanoyl-sn-glycerol 3-phosphate; 1,2-ditetradecanoyl-sn-glycero-3-phosphate; dimyristoyl phosphatidic acid; dimyristoylphosphatidate; ditetradecanoylphosphatidate

MetaCyc CPD0-1425; ChEBI 83550

Formed in:
- 1-tetradecanoyl-sn-glycerol 3-phosphate + Myristoyl-ACPs <=> ACP + dimyristoyl phosphatidate (rxn44571)
- Myristoyl-CoA + 1-tetradecanoyl-sn-glycerol 3-phosphate <=> CoA + dimyristoyl phosphatidate (rxn46847)
- ATP + 1,2-Dimyristyl-sn-glycerol <=> ADP + H+ + dimyristoyl phosphatidate (rxn51733)